# mating-type protein A2
KEGG ortholog K09359
Symbol: MATA2

Pathways:
Meiosis - yeast (map04113)

Functional classification:
KEGG Orthology (KO) > Brite Hierarchies > Protein families: genetic information processing > Transcription factors
Transcription factors > Eukaryotic type > Helix-turn-helix > Homeo domain TALE

Genes in model organisms:
Saccharomyces cerevisiae (budding yeast): HMLALPHA2, MATALPHA2, HMRA2

References:
Johnson AD. Molecular mechanisms of cell-type determination in budding yeast. Curr Opin Genet Dev 5:552-8 (1995) PMID:8664541
